Text mining of the figure suggests these Homo sapiens genes: MYD88, NFKB1, NFKB2, REL, RELA, RELB, TLR4, TNF, MAP2K1, MAP2K2, FUT1, AGER, JUN

Caption: Schematic diagram of signal pathway which mediates CCl4-induced liver fibrosis and the ameliorative effects of AR on rat.
Paper: Astragali Radix Contributes to the Inhibition of Liver Fibrosis via High-Mobility Group Box 1-Mediated Inflammatory Signaling Pathway. Jianxia Wen, et al. Evid Based Complement Alternat Med. 2021;2021:5574010. PMC7984916, Figure 7
Pathway figure: Signal pathway which mediates CCl4-induced liver fibrosis and the ameliorative effects of AR on rat
